Type: synthetic organic

Targets:
GluK1 [GRIK1] (antagonist, non-selective; pKd 7.7; human; PMID 20837679)
GluK3 [GRIK3] (antagonist, non-selective; pKd 6.3; human; PMID 20837679)

Ligand: [3H]UBP310